Phosphorus
Homo sapiens, Comparative Toxicogenomics Database, MeSH D010758

Phosphorus results in increased expression of mRNA:
- ALB, CST1, DTNA, FABP3, FAM106A, MAP4, MCAM, PRRC2C, SMC3, SON, SPIB, TPR (PMID 17715259)

Phosphorus results in decreased expression of mRNA:
- GHRHR, RARRES1, RGS4, SPAG11A (PMID 17715259)

Phosphorus results in increased expression of protein:
- FGF23 (PMID 15356053)

Phosphorus analog results in increased expression of protein:
- FTL (PMID 38653377)

Phosphorus analog results in decreased expression of protein:
- GPX4 (PMID 38653377)

Phosphorus affects the expression of protein:
- VDR (PMID 17715259)

Interactions in context:
- [Phosphorus co-treated with paricalcitol] results in increased expression of AADAC mRNA (PMID 17715259)
- [Phosphorus co-treated with paricalcitol] results in increased expression of ALPL mRNA (PMID 17715259)
- [Phosphorus co-treated with paricalcitol] results in decreased expression of APOE mRNA (PMID 17715259)
- [Phosphorus co-treated with paricalcitol] results in increased expression of B4GALT1 mRNA (PMID 17715259)
- [Phosphorus co-treated with paricalcitol] results in increased expression of BMP4 mRNA (PMID 17715259)
- CASR protein affects the abundance of Phosphorus (PMID 11589681)
- [Phosphorus co-treated with paricalcitol] results in increased expression of CD14 mRNA (PMID 17715259)
- [Phosphorus co-treated with paricalcitol] results in increased expression of CES1 mRNA (PMID 17715259)
- [Phosphorus co-treated with paricalcitol] results in increased expression of COL15A1 mRNA (PMID 17715259)
- [Phosphorus co-treated with paricalcitol] results in increased expression of COL1A1 mRNA (PMID 17715259)
- [Phosphorus co-treated with paricalcitol] results in increased expression of CP mRNA (PMID 17715259)
- [Phosphorus co-treated with paricalcitol] results in decreased expression of CPN2 mRNA (PMID 17715259)
- [Phosphorus co-treated with paricalcitol] affects the expression of CPT1A mRNA (PMID 17715259)
- [Phosphorus co-treated with paricalcitol] results in increased expression of CRIP1 mRNA (PMID 17715259)
- [Phosphorus co-treated with paricalcitol] results in decreased expression of CTDSPL mRNA (PMID 17715259)
- [Phosphorus co-treated with paricalcitol] results in decreased expression of CXCL8 mRNA (PMID 17715259)
- [Phosphorus co-treated with paricalcitol] results in decreased expression of CYP1B1 mRNA (PMID 17715259)
- [Phosphorus co-treated with paricalcitol] results in increased expression of CYP24A1 mRNA (PMID 17715259)
- [Phosphorus co-treated with paricalcitol] results in decreased expression of CYP2B6 mRNA (PMID 17715259)
- [Phosphorus co-treated with paricalcitol] affects the expression of EDNRB mRNA (PMID 17715259)
- [Phosphorus co-treated with paricalcitol] results in increased expression of FBLN2 mRNA (PMID 17715259)
- FGF23 protein affects the abundance of Phosphorus (PMID 15356053)
- FGF23 protein mutant form affects the transport of and affects the abundance of Phosphorus (PMID 12419819)
- Deferoxamine inhibits the reaction [Phosphorus analog results in increased expression of FTL protein] (PMID 38653377)
- ferrostatin-1 inhibits the reaction [Phosphorus analog results in increased expression of FTL protein] (PMID 38653377)
- Deferoxamine inhibits the reaction [Phosphorus analog results in decreased expression of GPX4 protein] (PMID 38653377)
- ferrostatin-1 inhibits the reaction [Phosphorus analog results in decreased expression of GPX4 protein] (PMID 38653377)
- HEXA protein affects the metabolism of Phosphorus (PMID 11392526)
- [Phosphorus co-treated with paricalcitol] results in increased expression of ID3 mRNA (PMID 17715259)
- [Phosphorus co-treated with paricalcitol] affects the expression of IL11 mRNA (PMID 17715259)
- [Phosphorus co-treated with paricalcitol] results in decreased expression of IL1B mRNA (PMID 17715259)
- [Phosphorus co-treated with paricalcitol] results in decreased expression of IL1RN mRNA (PMID 17715259)
- [Phosphorus co-treated with paricalcitol] results in decreased expression of IL24 mRNA (PMID 17715259)
- [Phosphorus co-treated with paricalcitol] results in decreased expression of IL36RN mRNA (PMID 17715259)
- [Phosphorus co-treated with paricalcitol] affects the expression of IL6 mRNA (PMID 17715259)
- [Phosphorus co-treated with paricalcitol] results in increased expression of MAPK13 mRNA (PMID 17715259)
- [Phosphorus co-treated with paricalcitol] results in increased expression of MELTF mRNA (PMID 17715259)
- [Phosphorus co-treated with paricalcitol] results in increased expression of MGP mRNA (PMID 17715259)
- [Phosphorus co-treated with paricalcitol] results in increased expression of MRPL33 mRNA (PMID 17715259)
- [Phosphorus co-treated with paricalcitol] affects the localization of NCOR1 protein (PMID 17715259)
- [Phosphorus co-treated with paricalcitol] results in decreased expression of NCOR1 protein (PMID 17715259)
- [Phosphorus co-treated with paricalcitol] affects the expression of NR4A1 mRNA (PMID 17715259)
- [Phosphorus co-treated with paricalcitol] affects the expression of NR4A2 mRNA (PMID 17715259)
- [Phosphorus co-treated with paricalcitol] affects the expression of PEX11A mRNA (PMID 17715259)
- PHEX protein affects the uptake of Phosphorus (PMID 11805167)
- [Phosphorus co-treated with paricalcitol] results in decreased expression of POSTN mRNA (PMID 17715259)
- [Phosphorus co-treated with paricalcitol] results in increased localization of PPARG protein (PMID 17715259)
- [Phosphorus co-treated with paricalcitol] results in increased expression of PTGS1 mRNA (PMID 17715259)
- [Phosphorus co-treated with paricalcitol] results in increased expression of PTGS2 mRNA (PMID 17715259)
- [Phosphorus co-treated with paricalcitol] results in increased expression of RARRES1 mRNA (PMID 17715259)
- [Phosphorus co-treated with paricalcitol] results in increased localization of RELA protein (PMID 17715259)
- [Phosphorus co-treated with paricalcitol] affects the expression of SERPINE1 mRNA (PMID 17715259)
- [Phosphorus co-treated with paricalcitol] results in decreased expression of SERPINE1 protein (PMID 17715259)
- [Phosphorus co-treated with paricalcitol] results in increased expression of SOD3 mRNA (PMID 17715259)
- [Phosphorus co-treated with paricalcitol] results in increased expression of SPP1 mRNA (PMID 17715259)
- [Phosphorus co-treated with paricalcitol] results in increased expression of TGFB3 mRNA (PMID 17715259)
- [Phosphorus co-treated with paricalcitol] results in increased expression of THBD mRNA (PMID 17715259)
- [Phosphorus co-treated with paricalcitol] results in increased expression of THBD protein (PMID 17715259)
- [Phosphorus co-treated with paricalcitol] affects the expression of THBS1 mRNA (PMID 17715259)
- [Phosphorus co-treated with paricalcitol] results in decreased expression of THBS1 protein (PMID 17715259)
- [Phosphorus co-treated with paricalcitol] affects the expression of TNFRSF11B mRNA (PMID 17715259)
- [Phosphorus co-treated with paricalcitol] results in decreased expression of TNFRSF11B protein (PMID 17715259)
- [Phosphorus co-treated with paricalcitol] results in increased expression of TNXB mRNA (PMID 17715259)
- [Phosphorus co-treated with paricalcitol] results in increased expression of TREM1 mRNA (PMID 17715259)
- UROD protein affects the abundance of Phosphorus (PMID 16325539)
- [Phosphorus co-treated with paricalcitol] results in increased expression of VDR protein (PMID 17715259)
- [Phosphorus co-treated with paricalcitol] results in increased localization of VDR protein (PMID 17715259)

Effects on cell and tissue processes:
- Phosphorus analog results in decreased cell redox homeostasis, in Placenta, Extravillous Trophoblasts, Cell Line (PMID 38653377)
- Phosphorus analog results in decreased cellular iron ion homeostasis, in Placenta, Extravillous Trophoblasts, Cell Line (PMID 38653377)
- Phosphorus analog results in increased negative regulation of angiogenesis, in Placenta, Extravillous Trophoblasts, Cell Line (PMID 38653377)
- Deferoxamine inhibits the reaction [Phosphorus analog results in increased negative regulation of cell migration], in Placenta, Extravillous Trophoblasts, Cell Line (PMID 38653377)
- ferrostatin-1 inhibits the reaction [Phosphorus analog results in increased negative regulation of cell migration], in Placenta, Extravillous Trophoblasts, Cell Line (PMID 38653377)
- Phosphorus analog results in increased negative regulation of cell migration, in Placenta, Extravillous Trophoblasts, Cell Line (PMID 38653377)
- Phosphorus analog results in increased negative regulation of cell population proliferation, in Placenta, Extravillous Trophoblasts, Cell Line (PMID 38653377)
- Deferoxamine inhibits the reaction [Phosphorus analog results in increased positive regulation of ferroptosis], in Placenta, Extravillous Trophoblasts, Cell Line (PMID 38653377)
- ferrostatin-1 inhibits the reaction [Phosphorus analog results in increased positive regulation of ferroptosis], in Placenta, Extravillous Trophoblasts, Cell Line (PMID 38653377)
- Phosphorus analog results in increased positive regulation of ferroptosis, in Placenta, Extravillous Trophoblasts, Cell Line (PMID 38653377)
- Phosphorus analog results in increased positive regulation of lipid catabolic process, in Placenta, Extravillous Trophoblasts, Cell Line (PMID 38653377)
- [Cholecalciferol affects regulation of phosphorus metabolic process] which results in increased abundance of Phosphorus, in Serum (PMID 21179201)
- [[Cinacalcet co-treated with Vitamin D] affects regulation of phosphorus metabolic process] which results in decreased abundance of Phosphorus, in Serum (PMID 22118402)
- Phosphorus analog results in decreased tube formation, in Placenta, Extravillous Trophoblasts, Cell Line (PMID 38653377)
